IL31RA
Type: protein
Organism: Homo sapiens
Identifier: Q8NI17
Protein name: Interleukin-31 receptor subunit alpha

Curated causal relations that act on it:
- IL31 (Interleukin-31) up-regulates IL31RA by binding.
  Evidence (PMID 15184896; Homo sapiens): Here we identify a four-helix bundle cytokine we have called interleukin 31 (il-31), which is preferentially produced by t helper type 2 cells. Il-31 signals through a receptor composed of il-31 receptor a and oncostatin m receptor.